Organism: Pseudomonas savastanoi pv. phaseolicola (strain 1448A / Race 6) (Pseudomonas syringae pv. phaseolicola (strain 1448A / Race 6))

Member: 3-demethoxyubiquinol 3-hydroxylase, gene coq7 (PSPPH_0679), UniProt Q48NP2, EC 1.14.99.60
  a 5-methoxy-2-methyl-3-(all-trans-polyprenyl)benzene-1,4-diol + AH2 + O2 = a 3-demethylubiquinol + A + H2O [RHEA:50908]
  Cofactors: Fe cation
  Location: Cell membrane; Peripheral membrane protein
  Evidence for the pathway: by sequence model
Member: 4-hydroxybenzoate octaprenyltransferase, gene ubiA (PSPPH_5113), UniProt Q48BQ5, EC 2.5.1.39
  all-trans-octaprenyl diphosphate + 4-hydroxybenzoate = 4-hydroxy-3-(all-trans-octaprenyl)benzoate + diphosphate [RHEA:27782]
  Cofactors: Mg(2+)
  Location: Cell inner membrane; Multi-pass membrane protein
  Function: Catalyzes the prenylation of para-hydroxybenzoate (PHB) with an all-trans polyprenyl group. Mediates the second step in the final reaction sequence of ubiquinone-8 (UQ-8) biosynthesis, which is the condensation of the polyisoprenoid side chain with PHB, generating the first membrane-bound Q intermediate 3-octaprenyl-4-hydroxybenzoate.
  Evidence for the pathway: by sequence model
Member: Probable chorismate pyruvate-lyase, gene ubiC (PSPPH_5112), UniProt Q48BQ6, EC 4.1.3.40
  chorismate = 4-hydroxybenzoate + pyruvate [RHEA:16505]
  Location: Cytoplasm
  Evidence for the pathway: by sequence model
Member: 3-octaprenyl-4-hydroxybenzoate carboxy-lyase, gene ubiD (PSPPH_0289), UniProt Q48PS5, EC 4.1.1.98
  a 4-hydroxy-3-(all-trans-polyprenyl)benzoate + H(+) = a 2-(all-trans-polyprenyl)phenol + CO2 [RHEA:41680]
  Cofactors: prenylated FMN, Mn(2+)
  Location: Cell membrane; Peripheral membrane protein
  Function: Catalyzes the decarboxylation of 3-octaprenyl-4-hydroxy benzoate to 2-octaprenylphenol, an intermediate step in ubiquinone biosynthesis.
  Evidence for the pathway: by sequence model
Member: Ubiquinone/menaquinone biosynthesis C-methyltransferase UbiE, gene ubiE (PSPPH_0372), UniProt Q48PJ4, EC 2.1.1.163, 2.1.1.201
  a 2-demethylmenaquinol + S-adenosyl-L-methionine = a menaquinol + S-adenosyl-L-homocysteine + H(+) [RHEA:42640]
  a 2-methoxy-6-(all-trans-polyprenyl)benzene-1,4-diol + S-adenosyl-L-methionine = a 5-methoxy-2-methyl-3-(all-trans-polyprenyl)benzene-1,4-diol + S-adenosyl-L-homocysteine + H(+) [RHEA:28286]
  Evidence for the pathway: by sequence model
Member: Ubiquinone biosynthesis O-methyltransferase, gene ubiG (PSPPH_3670), UniProt Q48FM4, EC 2.1.1.222, 2.1.1.64
  a 3-demethylubiquinol + S-adenosyl-L-methionine = a ubiquinol + S-adenosyl-L-homocysteine + H(+) [RHEA:44380]
  a 3-(all-trans-polyprenyl)benzene-1,2-diol + S-adenosyl-L-methionine = a 2-methoxy-6-(all-trans-polyprenyl)phenol + S-adenosyl-L-homocysteine + H(+) [RHEA:31411]
  Evidence for the pathway: by sequence model
Regulator: Probable protein kinase UbiB, gene ubiB (PSPPH_0370), UniProt Q48PJ6, EC 2.7.-.-
  Location: Cell inner membrane; Multi-pass membrane protein
  Function: Is probably a protein kinase regulator of UbiI activity which is involved in aerobic coenzyme Q (ubiquinone) biosynthesis.

Pathway: ubiquinone biosynthesis (cofactor biosynthesis) in Pseudomonas savastanoi pv. phaseolicola (strain 1448A / Race 6) (Pseudomonas syringae pv. phaseolicola (strain 1448A / Race 6)).
